Reaction: N,N-dihydroxy-L-tryptophan (MNXM2696) + Flavin (MNXM729101) + H2O (WATER) = N-hydroxy-L-tryptophan (MNXM2703) + Reduced flavin (MNXM728242) + O2 (MNXM735438)
Not balanced or not checked.
Compounds:
- N,N-dihydroxy-L-tryptophan (MNXM2696; chebi:58729), C11H11N2O4, charge -1, SMILES O=C([O-])[C@H](CC1=CNC2=C1C=CC=C2)N(O)O
- Flavin (MNXM729101; seedM:cpd11630), C12H9N4O2*, charge 0, SMILES [*]N1C2=CC(C)=C(C)C=C2N=C2C(=O)NC(=O)N=C21
- H2O (WATER; mnx:WATER), H2O, charge 0, SMILES [H]O[H]
- N-hydroxy-L-tryptophan (MNXM2703; chebi:58728), C11H11N2O3, charge -1, SMILES O=C([O-])[C@H](CC1=CNC2=C1C=CC=C2)NO
- Reduced flavin (MNXM728242; seedM:cpd21035), C12H11N4O2*, charge 0, SMILES [*]N1C2=CC(C)=C(C)C=C2NC2C(=O)NC(=O)N=C21
- O2 (MNXM735438; chebi:15379), O2, charge 0, SMILES O=O

The same reaction in each source database:
- ModelSEED: O2 + N-Hydroxy-L-tryptophan + Reduced flavin = H2O + H+ + Flavin + N,N-Dihydroxy-L-tryptophan

Names: tryptophan N-hydroxylase

Source identifiers: ModelSEED rxn40526
MetaNetX MNXR183528
